# AGO2-KRAS complex

Organism: Homo sapiens
Source: CORUM
Cell line: HPNE cells; BXPC3 cells
Purification: coimmunoprecipitation; cosedimentation through density gradient
Reference: PMID 26854235

AGO2 acts as a critical regulator of RAS-GTP in cells, and results posits an essential role for the KRAS-AGO2 interaction in oncogenic KRAS-driven cellular transformation. As of note: Oncogenic KRAS attenuates AGO2-mediated gene silencing.

Subunits (2):
- AGO2 (argonaute RISC catalytic component 2): Protein argonaute-2
- KRAS (KRas proto-oncogene, GTPase): GTPase KRas

Functions: Ras protein signal transduction; cell growth
